A drug group

[Class]
- Metabolizing enzyme substrate
- DG02924  UGT substrate

Name of this drug group: UGT1A8 substrate
KEGG drug group DG03186

[Members]
- D10459  Empagliflozin (JAN/USAN/INN)  <JP/US>
- Iptacopan
- D12251  Iptacopan (USAN/INN)
- D12252  Iptacopan hydrochloride (USAN); Iptacopan hydrochloride hydrate (JAN)  <JP/US>
